Organism: Rhodopseudomonas palustris (strain ATCC BAA-98 / CGA009)

Sub-pathway: L-threonine from L-aspartate
Step 4 of 5: Homoserine kinase, gene thrB (RPA4270), UniProt Q6N1Y2, EC 2.7.1.39
  L-homoserine + ATP = O-phospho-L-homoserine + ADP + H(+) [RHEA:13985]
  Evidence for the pathway: by sequence model

Pathway: L-threonine biosynthesis (amino-acid biosynthesis) in Rhodopseudomonas palustris (strain ATCC BAA-98 / CGA009).
